Transcription factor: Hnrnpk (heterogeneous nuclear ribonucleoprotein K)
Species: Mus musculus
Database: TRRUST v2
Content: regulatory links found by sentence-based text mining and checked by hand

Targets, direction not stated (1):
- Slc1a2 (solute carrier family 1 (glial high affinity glutamate transporter), member 2): PMID 19323997
